Automatic matches of the figure's words to Homo sapiens gene names (unchecked): CCN2, MMP13, MMP1, ELK1, NEUROD1, CBFB, EPAS1, BCL2L11, JUN, MAPK3, STAT1, RUNX2, ATP2A2, CHI3L1, VIM, TNFRSF10B, PTPA, BECN1, MMP3, PLAU, BCL6, PTEN, STAT3, MTDH, OSM, MAP2, MAP2K1, RAF1, JAK1, JAK2, SHC1, GRB2, OSMR, TRAF6, TLR9, IFNB1, RASD1, TLR4, IL6ST, TYK2, IRAK1

Caption: DM and molecule network related to oncostatin M pathway regulation in RECZIKV+. The network was built using IPA software. Each molecule was represented as a node, and the biological relationship between two nodes is represented as an edge (line). All edges are supported by at least one reference from the literature or canonical information stored in the Ingenuity Knowledge Base (IKB). The molecule network is directly or indirectly related to the oncostatin M signaling canonical pathway. MiR-30a-5p is a central node targeting some other node molecules like signal transducer and activator of transcription 1 (STAT1) and 3 (STAT3), activator protein 1 (JUN), and neuronal differentiation 1 (NEUROD1).
Paper: A Major Downregulation of Circulating microRNAs in Zika Acutely Infected Patients: Potential Implications in Innate and Adaptive Immune Response Signaling Pathways. Ana Carolina Carvalho-Silva, et al. Front Genet. 2022;13:857728. PMC9199004, F5
Pathway figure: Major Downregulation of Circulating microRNAs in Zika Acutely Infected Patients: Potential Implications in Innate and Adaptive Immune Response Signaling Pathways
